N-acylneuraminate-9-phosphatase
EC 3.1.3.29
Class: Hydrolases > Acting on ester bonds > Phosphoric-monoester hydrolases
Systematic name: N-acylneuraminate-9-phosphate phosphohydrolase
Also called: acylneuraminate 9-phosphatase; N-acylneuraminic acid 9-phosphate phosphatase; N-acylneuraminic (sialic) acid 9-phosphatase

Reaction:
- N-acylneuraminate 9-phosphate + H2O = N-acylneuraminate + phosphate

Reactions in KEGG:
- N-Acetylneuraminate 9-phosphate + H2O <=> N-Acetylneuraminate + Orthophosphate (R01805)
- N-Acylneuraminate 9-phosphate + H2O <=> N-Acylneuraminate + Orthophosphate (R02597)

Substrates:
- N-acylneuraminate 9-phosphate; H2O

Products:
- N-acylneuraminate; phosphate

Pathways:
- O-Antigen nucleotide sugar biosynthesis (map00541)
- Metabolic pathways (map01100)

Comment:
- The enzyme, found in vertebrates, is equally active with N-acetylneuraminate 9-phosphate and N-glycoloylneuraminate 9-phosphate.

Orthologs:
- N-acylneuraminate-9-phosphatase (NANP, K01097): human NANP

History:
- EC 3.1.3.29 created 1972

References:
- JOURDIAN GW et al. ISOLATION OF SIALIC ACID 9-PHOSPHATASE FROM HUMAN ERYTHROCYTES. J Biol Chem 239:PC2714-6 (1964) PMID:14235556
- Jourdian GW et al. N-Acylneuraminic (sialic) acid 9-phosphatase. Methods Enzymol 8:205-208 (1966)
- Maliekal P et al. Identification of the sequence encoding N-acetylneuraminate-9-phosphate phosphatase. Glycobiology 16:165-72 (2006) PMID:16237198
